Pathway: D-alanine biosynthesis
Organism: Nitratidesulfovibrio vulgaris (strain DSM 19637 / Miyazaki F) (Desulfovibrio vulgaris)

Class: Amino-acid biosynthesis

Sub-pathway: D-alanine from L-alanine
Step 1 of 1: Alanine racemase, gene alr (DvMF_1349), UniProt B8DRL1, EC 5.1.1.1
  L-alanine = D-alanine [RHEA:20249]
  Cofactors: pyridoxal 5'-phosphate
  Function: Catalyzes the interconversion of L-alanine and D-alanine. May also act on other amino acids.
  Evidence for the pathway: by sequence model
